PENK: innate immunity interactions
Curated in InnateDB. Organism: Homo sapiens.

PENK interacts with EGR1 (physical association; PENK dna). chromatin immunoprecipitation assay, prostate cancer cell line, PMID 19032775